Smarca5 (SNF2 related chromatin remodeling ATPase 5)
Mus musculus, TRRUST v2

Content: regulatory links found by sentence-based text mining and checked by hand

Repressed targets (1):
- Dido1 (death inducer-obliterator 1): PMID 16917504
